# ZAK sterile alpha motif and leucine zipper containing kinase AZK
Class: enzyme
Family: MLK subfamily
Genes: human MAP3K20; mouse Map3k20; rat Map3k20

Ligands:
1. KC-130 (inhibitor, inhibition, selective; pIC50 7.9; human; PMID 37220641)
2. ZAK inhibitor 6p (inhibitor, inhibition, selective; pKd 8.1; human; PMID 31244114)
3. ZAK inhibitor 6p (inhibitor, inhibition; pIC50 8.4; human; PMID 31244114)
4. compound 15b [PMID: 16539403] (inhibitor, inhibition; pIC50 6.2; human; PMID 16539403)